Argininosuccinate synthase (argG, b3172, UniProt P0A6E4); also called Citrulline--aspartate ligase

Organism: Escherichia coli K-12 MG1655
EC: 6.3.4.5
Location: Cytoplasm (Probable)
General function: Involved in argininosuccinate synthase activity
Specific function: ATP + L-citrulline + L-aspartate = AMP + diphosphate + N(omega)-(L-arginino)succinate

Reactions:
Adenosine triphosphate + Citrulline + L-Aspartic acid => Pyrophosphate + Adenosine monophosphate + Argininosuccinic acid

Metabolites:
Adenosine monophosphate; Adenosine triphosphate; Argininosuccinic acid; Citrulline; Hydrogen ion; L-Aspartic acid; Pyrophosphate

Gene Ontology:
Function: adenyl nucleotide binding; adenyl ribonucleotide binding; argininosuccinate synthase activity; ATP binding; binding; catalytic activity; ligase activity; ligase activity, forming carbon-nitrogen bonds; nucleoside binding; purine nucleoside binding
Process: arginine biosynthetic process; arginine metabolic process; cellular amino acid and derivative metabolic process; cellular amino acid metabolic process; cellular metabolic process; glutamine family amino acid metabolic process; metabolic process

References:
PMID 9278503, PMID 16738553, PMID 11738042, PMID 11809762, PMID 10666579, PMID 9298646, PMID 2123815